MNXR130807: D-stereospecific aminopeptidase

Reaction: D-alpha-aminobutyric acid + NH4(+) = D-2-Aminobutyric acid amide + H2O
Not balanced or not checked.
EC numbers: 3.4.11.19 (D-stereospecific aminopeptidase)

The same reaction in each source database:
- SABIO-RK 11806: H2O + D-2-Aminobutyric acid amide = NH3 + D-2-Aminobutyrate
